Curated chemical-gene interactions, Comparative Toxicogenomics Database
Organism: Bradysia odoriphaga

Interactions in context:
- the compound inhibits the reaction [GSTD2 protein results in increased glutathionylation of Dinitrochlorobenzene] (PMID 31411878)

Compound: hexylglutathione (MeSH C033550)
